Left side:
- 1-O-alkyl-2-acetylglycerol [1-alkyl-2-acetylglycerol]: CHEBI:75882; formula C5H9O4R, charge 0; SMILES *OCC(CO)OC(C)=O
- a 1,2-diacyl-sn-glycero-3-phosphocholine [1,2-diacyl-sn-glycero-3-phosphocholine]: CHEBI:57643; formula C10H18NO8PR2, charge 0; SMILES [1*]C(=O)OC[C@H](COP(=O)([O-])OCC[N+](C)(C)C)OC([2*])=O
Right side:
- 1-O-alkyl-2-acetyl-3-acylglycerol: CHEBI:189574; formula C6H8O5R2, charge 0; SMILES *OCC(COC(*)=O)OC(C)=O
- a 1-acyl-sn-glycero-3-phosphocholine [1-O-acyl-sn-glycero-3-phosphocholine]: CHEBI:58168; formula C9H19NO7PR, charge 0; SMILES [1*]C(=O)OC[C@@H](O)COP(=O)([O-])OCC[N+](C)(C)C
Reaction SMILES (left to right): *OCC(CO)OC(C)=O.[1*]C(=O)OC[C@]([H])(COP(=O)([O-])OCC[N+](C)(C)C)OC([2*])=O>>*OCC(COC(*)=O)OC(C)=O.[1*]C(=O)OC[C@@H](O)COP(=O)([O-])OCC[N+](C)(C)C
Status: preliminary, chemically balanced.

Literature: PMID:17626977

These participants make up RHEA:78051: 1-O-alkyl-2-acetylglycerol + a 1,2-diacyl-sn-glycero-3-phosphocholine = 1-O-alkyl-2-acetyl-3-acylglycerol + a 1-acyl-sn-glycero-3-phosphocholine
Specific form of: 1-O-alkyl-2-acetylglycerol + a 1,2-diacyl-sn-glycero-3-phosphocholine = 1-O-alkyl-2-acetyl-3-acylglycerol + a monoacyl-sn-glycero-3-phosphocholine (RHEA:44476)
General form of 1 reaction(s):
- a 1-O-alkyl-2-acetyl-sn-glycerol + a 1,2-diacyl-sn-glycero-3-phosphocholine = a 1-O-alkyl-2-acetyl-3-acyl-sn-glycerol + a 1-acyl-sn-glycero-3-phosphocholine (RHEA:78027)
